# bZIP-type transcription factor MBZ1
KEGG ortholog K21452
Symbol: MBZ1

## Functional classification
  KEGG Orthology (KO) > Brite Hierarchies > Protein families: genetic information processing > Transcription factors
  Transcription factors > Eukaryotic type > Basic leucine zipper (bZIP) > ZIP only

## References
  Huang W et al. Basic leucine zipper (bZIP) domain transcription factor MBZ1 regulates cell wall integrity, spore adherence, and virulence in Metarhizium robertsii. J Biol Chem 290:8218-31 (2015) doi:10.1074/jbc.M114.630939
